Pathway figure: The subcellular distribution of P2X receptors
Paper: The trafficking and targeting of P2X receptors. Lucy E. Robinson, et al. Front Cell Neurosci. 2013;7:233. PMC3837535, F1
Text mining of the figure suggests these Homo sapiens genes: P2RX5, P2RX3, P2RX4, P2RX7, P2RX1, P2RX2, P2RX6

Caption: The subcellular distribution of P2X receptors. P2X receptor subtypes differ in their trafficking properties and hence are localized to different subcellular compartments. P2X6 receptors are retained within the ER but can assemble with P2X4 and P2X6 subunits to form heterotrimers that traffic to the cell surface. The predominant human allele of P2X5 lacks exon 10 and is also retained in the ER. P2X2 and P2X7 receptors traffic relatively slowly through the secretory pathway but are stably expressed at the surface. P2X1 receptors are expressed at the cell surface but rapidly cycle to and from recycling endosomes. P2X3 and P2X4 receptors are consitutively internalized and delivered to late endosomes and lysosomes. Within the lysosomes, P2X3 receptors are rapidly degraded but P2X4 receptors resist degradation and can recycle back to the surface.
